MNXR131342: maltose-6'-phosphate glucosidase

Reaction: beta-D-glucose 6-phosphate (MNXM1105856) + 4-cyanophenol (MNXM37403) = 4-Cyanophenyl 6-phospho-beta-D-glucoside (MNXM166341) + H2O (WATER)
Not balanced or not checked.
Compounds:
- beta-D-glucose 6-phosphate (MNXM1105856; chebi:58247), C6H11O9P, charge -2, SMILES O=P([O-])([O-])OC[C@H]1O[C@@H](O)[C@H](O)[C@@H](O)[C@@H]1O
- 4-cyanophenol (MNXM37403; chebi:38622), C7H5NO, charge 0, SMILES N#CC1=CC=C(O)C=C1
- 4-Cyanophenyl 6-phospho-beta-D-glucoside (MNXM166341; sabiorkM:27746)
- H2O (WATER; mnx:WATER), H2O, charge 0, SMILES [H]O[H]
EC numbers: 3.2.1.122 (maltose-6'-phosphate glucosidase)

The same reaction in each source database:
- SABIO-RK 12453: H2O + 4-Cyanophenyl 6-phospho-beta-D-glucoside = beta-D-Glucose 6-phosphate + 4-Cyanophenol
